Relations of Homo sapiens SLC35F6 in Comparative Toxicogenomics Database, through Pathway Commons
Gene-to-gene relations here were derived automatically, often by joining two papers through a shared chemical. They need not mean that one gene acts on the other.

SLC35F6 has its expression controlled by NOG [PMID 27188386].
SLC35F6 is affected by 17beta-estradiol [PMID 23019147, 31614463, 32145629]; 2,3,7,8-tetrachlorodibenzodioxine [PMID 19684285]; 4,4'-sulfonyldiphenol [PMID 34186270]; Bisphenol B [PMID 34186270]; FR900359 [PMID 37730182]; Lactic Acid [PMID 30851411]; N(alpha)-methyl-L-tryptophan [PMID 31054353]; atrazine [PMID 22378314]; benzo[a]pyrene diol epoxide I [PMID 19150397]; bisphenol A [PMID 25181051, 29275510, 30248606, 30903817, 34186270]; bisphenol F [PMID 34186270]; caffeine [PMID 35688186]; carbamazepine [PMID 25979313]; copper(II) sulfate [PMID 19549813]; cyclosporin A [PMID 20106945]; dicrotophos [PMID 28302478]; dorsomorphin [PMID 27188386]; paracetamol [PMID 21420995, 29067470]; perfluorononanoic acid [PMID 32588087]; phenylmercury acetate [PMID 26272509, 27188386]; sodium arsenite [PMID 33939924]; sunitinib [PMID 31533062]; tris(2-butoxyethyl) phosphate [PMID 29024780]; tunicamycin [PMID 29453283]; valproic acid [PMID 23179753, 24383497, 25979313, 26272509, 27188386, 28001369].
SLC35F6 is in a complex with CAPRIN1.